MNXR156846: EX ibtol

Reaction: Isobutanol [side 1] = Isobutanol [side 2]
Mass and charge balanced. Transport between compartments.
Compounds:
- Isobutanol (MNXM1093220; biggM:ibtol)

The same reaction in each source database:
- BiGG EX_ibtol_e (EX ibtol): Isobutanol [model boundary] = Isobutanol [extracellular]
- BiGG IBTOLt: Isobutanol [extracellular] = Isobutanol [cytosol]
